Kinetic measurements of one enzymatic reaction
Homo sapiens: beta-glucosidase (EC 3.2.1.21), GBA3 (Q9H227). Source: Functional expression of human liver cytosolic b-glucosidase in Pichia pastoris (PMID 11784319).
  forward direction; tissue liver; rate law Michaelis-Menten; recombinant; pH 6.5, 37 °C; Km(Quercetin 7-O-beta-D-glucoside) 0.0422 ± 0.0032 M, kcat/Km(Quercetin 7-O-beta-D-glucoside) 1.6e+04 M^-1 s^-1, kcat 0.69 ± 0.02 s^-1, concentration(Quercetin 7-O-beta-D-glucoside) 0.0005 M, specific enz. activity 1.283e-05 mol s^-1 g^-1
Homo sapiens: beta-glucosidase (EC 3.2.1.21), GBA3 (Q9H227). Source: Substrate (aglycone) specificity of human cytosolic beta-glucosidase (PMID 12667141).
  forward direction
  values for mutant V168Y, pH 6.5, 37.0 °C: Km(Quercetin 7-O-beta-D-glucoside) 0.000158 M, kcat(Quercetin 7-O-beta-D-glucoside) 0.12 s^-1, kcat/Km(Quercetin 7-O-beta-D-glucoside) 750 M^-1 s^-1
  values for mutant Y308F, pH 6.5, 37.0 °C: Km(Quercetin 7-O-beta-D-glucoside) 7.36e-05 M, kcat(Quercetin 7-O-beta-D-glucoside) 0.33 s^-1, kcat/Km(Quercetin 7-O-beta-D-glucoside) 4500 M^-1 s^-1
Homo sapiens: beta-glucosidase (EC 3.2.1.21), GBA3 (Q9H227). Source: The crystal structure of human cytosolic beta-glucosidase unravels the substrate aglycone specificity of a family 1 glycoside hydrolase (PMID 17555766).
  forward direction; recombinant; pH 6.5, 37 °C; kcat/Km(Quercetin 7-O-beta-D-glucoside) 1.66e+04 M^-1 s^-1, concentration(Quercetin 7-O-beta-D-glucoside) 1e-05 to 0.0005 M, Km(Quercetin 7-O-beta-D-glucoside) 3.61e-05 ± 7.1e-06 M, specific enz. activity 9.334e-06 katal g^-1, kcat 0.6 ± 0.04 s^-1
  forward direction

Reaction: H2O + Quercetin 7-O-beta-D-glucoside <-> beta-D-Glucose + Quercetin (SABIO-RK)